LPL
Organism: Homo sapiens

Complexes listed under this subunit:
1. LPL x2 [PDB; PDB:6wn4]
2. LPL-GPIHBP1 triglyceride-rich lipoprotein processing complex: LPL x2, GPIHBP1 x2 [ComplexPortal, PDB; PMID 14755292, 30559189, 31072929; PDB:6E7K, PDB:6oau, PDB:6OAU, PDB:6e7k, PDB:6ob0, PDB:6oaz]